Pathway figure: 2022 WHO Classification of Adrenal Cortical Tumors
Paper: Overview of the 2022 WHO Classification of Adrenal Cortical Tumors. Ozgur Mete, et al. Endocr Pathol. 2022;33(1):155-196. PMC8920443, F40

Caption: Molecular risk triaging of adrenal cortical carcinoma. By recent pan-genomic analyses, carcinomas in general adhere to one out of three main clusters (“Cluster of Clusters; CoC”) I-III. While CoC I tumors are clinically more indolent and display low levels of Wnt/P53 pathway mutations and a CpG island methylator phenotype (CIMP) low phenotype, CoC III tumors are considered high risk lesions, and associate to a different expressional cluster and carry frequent Wnt/P53 signaling pathway mutations, a hypermethylated genome and frequent chromosomal aberrancies, including whole-genome doubling. Created with BioRender.com
